MNXR204256: reaction in the MetaNetX namespace

Reaction: Argtyrval (MNXM1560566) + 2 H2O (WATER) = L-valine (MNXM199) + L-arginine (MNXM739527) + L-tyrosine (MNXM76)
Mass and charge balanced.
Compounds:
- Argtyrval (MNXM1560566; vmhM:argtyrval), C20H33N6O5, charge 1, SMILES [H]/N=C(/N)NCCCC([NH3+])C(O)=NC(CC1=CC=C(O)C=C1)C(O)=NC(C(=O)O)C(C)C
- H2O (WATER; mnx:WATER), H2O, charge 0, SMILES [H]O[H]
- L-valine (MNXM199; chebi:57762), C5H11NO2, charge 0, SMILES CC(C)[C@H]([NH3+])C(=O)[O-]
- L-arginine (MNXM739527; chebi:32682), C6H15N4O2, charge 1, SMILES NC(=[NH2+])NCCC[C@H]([NH3+])C(=O)[O-]
- L-tyrosine (MNXM76; chebi:58315), C9H11NO3, charge 0, SMILES [NH3+][C@@H](CC1=CC=C(O)C=C1)C(=O)[O-]

The same reaction in each source database:
- VMH ARGTYRVALr: 2 Water + Argtyrval => L-arginine + L-tyrosine + L-valine
